Birc2: innate immunity interactions
Curated in InnateDB. Organism: Mus musculus.

Traf5, Traf6, Birc2 and Ikbkg physically associate with Cd40 (physical association). anti bait coimmunoprecipitation, B cell, B-lymphoma cell line, PMID 20614026